EC 1.3.99.19: quinoline-4-carboxylate 2-oxidoreductase (BRENDA)
Reaction: Quinoline-4-carboxylate + acceptor + H2O = 2-oxo-1,2-dihydroquinoline-4-carboxylate + reduced acceptor
Class: Oxidoreductases > Acting on the CH-CH group of donors > With unknown physiological acceptors
Synonyms: Quinaldic acid 4-oxidoreductase, Oxygenase, 2-quinolinecarboxylate 4-mono, 2-Carboxyquinoline 4-monooxygenase, Quinaldate 4-monooxygenase, Quinaldic acid 4-monooxygenase, Quinoline-4-carboxylic acid oxidoreductase

Protein in Agrobacterium sp.: 1B [Bauer 1992]
Substrates and products in Agrobacterium sp.: 4-chloroquinoline + acceptor -> ? (with 4% of the activity relative to quinoline-4-carboxylate) [Bauer 1992]; 4-methylquinoline + acceptor -> ? (with 24% of the activity relative to quinoline-4-carboxylate) [Bauer 1992]; quinoline + acceptor -> ? (with 34% of the activity relative to quinoline-4-carboxylate) [Bauer 1992]; quinoline-4-carboxylate + 2-(4-iodophenyl)-3-nitrophenyl-5-phenyltetrazolium chloride + H2O <=> 2-oxo-1,2-dihydroquinoline-4-carboxylate + reduced 2-(4-iodophenyl)-3-nitrophenyl-5-phenyltetrazolium chloride [Bauer 1992]; quinoline-4-carboxylate + acceptor -> 2-oxo-1,2-dihydroquinoline-4-carboxylic acid + reduced acceptor (acceptors: 2-(4-iodophenyl)-3-nitrophenyl-5-phenyltetrazolium chloride, thionin, menadione, benzoquinone, 2,6-dichlorophenol-indophenol) [Bauer 1992]
Cofactors in Agrobacterium sp.: FAD (enzyme contains 1.7 mol of FAD per mol of enzyme) [Bauer 1992]
Metals and ions in Agrobacterium sp.: Iron (enzyme contains 8.3 g-atoms of iron and 7.2 mol of acid-labile sulfur per mol of enzyme) [Bauer 1992]; Molybdenum (enzyme contains 2.1 mol of molybdenum per mol of enzyme) [Bauer 1992]
Activators (+) in Agrobacterium sp.: molybdopterin cytosine dinucleotide (cofactor) [Bauer 1992]
Inhibitors (-) in Agrobacterium sp.: 4-chloromercuribenzoate [Bauer 1992]; 4-Chloroquinoline [Bauer 1992]; 4-Methylquinoline [Bauer 1992]; Acriflavine [Bauer 1992]; CN- [Bauer 1992]; methanol [Bauer 1992]; Quinoline [Bauer 1992]
KM in Agrobacterium sp.: 0.00008 mM for 2-(4-iodophenyl)-3-nitrophenyl-5-phenyltetrazolium chloride (with quinoline-4-carboxylate as cosubstrate) [Bauer 1992]; 0.0093 mM for Quinoline-4-carboxylate (with 2-(4-iodophenyl)-3-nitrophenyl-5-phenyltetrazolium chloride as cosubstrate) [Bauer 1992]
Specific activity in Agrobacterium sp.: 3.3 µmol/min/mg [Bauer 1992]
Subunits in Agrobacterium sp.: trimer (or hexamer, 1 * or 2 * 21000 + 1 * or 2 * 35000 + 1 * or 2 * 85000, SDS-PAGE) [Bauer 1992]
Molecular weight in Agrobacterium sp.: 21000 Da (or hexamer, 1 * or 2 * 21000 + 1 * or 2 * 35000 + 1 * or 2 * 85000, SDS-PAGE) [Bauer 1992]; 35000 Da (or hexamer, 1 * or 2 * 21000 + 1 * or 2 * 35000 + 1 * or 2 * 85000, SDS-PAGE) [Bauer 1992]; 85000 Da (or hexamer, 1 * or 2 * 21000 + 1 * or 2 * 35000 + 1 * or 2 * 85000, SDS-PAGE) [Bauer 1992]; 320000 Da (gel filtration) [Bauer 1992]
pH optimum in Agrobacterium sp.: 6 [Bauer 1992]

Protein in Agrobacterium sp. 1B: 1B [Bauer 1992]
Substrates and products in Agrobacterium sp. 1B: 4-chloroquinoline + acceptor -> ? (with 4% of the activity relative to quinoline-4-carboxylate) [Bauer 1992]; 4-methylquinoline + acceptor -> ? (with 24% of the activity relative to quinoline-4-carboxylate) [Bauer 1992]; quinoline + acceptor -> ? (with 34% of the activity relative to quinoline-4-carboxylate) [Bauer 1992]; quinoline-4-carboxylate + 2-(4-iodophenyl)-3-nitrophenyl-5-phenyltetrazolium chloride + H2O <=> 2-oxo-1,2-dihydroquinoline-4-carboxylate + reduced 2-(4-iodophenyl)-3-nitrophenyl-5-phenyltetrazolium chloride [Bauer 1992]; quinoline-4-carboxylate + acceptor -> 2-oxo-1,2-dihydroquinoline-4-carboxylic acid + reduced acceptor (acceptors: 2-(4-iodophenyl)-3-nitrophenyl-5-phenyltetrazolium chloride, thionin, menadione, benzoquinone, 2,6-dichlorophenol-indophenol) [Bauer 1992]

References:
[Bauer 1992] Bauer, G.; Lingens, F. Microbial metabolism of quinoline and related compounds. XV. Quinoline-4-carboxylic acid oxidoreductase from Agrobacterium spec. 1B: a molybdenum-containing enzyme (1992), Biol. Chem. Hoppe-Seyler, 373, 699-705.